Pralidoxime Compounds
Cavia porcellus, Comparative Toxicogenomics Database, MeSH D011220

Interactions in context:
- Pralidoxime Compounds inhibits the reaction [Isoflurophate results in decreased activity of ACHE protein] (PMID 20156430)
